Sodium
Sus scrofa, Comparative Toxicogenomics Database, MeSH D012964

Sodium affects the activity of protein:
- TRPV1 (PMID 18230619)

Interactions in context:
- capsazepine inhibits the reaction [Sodium affects the reaction [TRPV1 protein results in increased abundance of Calcium]] (PMID 18230619)
- iodoresiniferatoxin inhibits the reaction [Sodium affects the reaction [TRPV1 protein results in increased abundance of Calcium]] (PMID 18230619)
- Ruthenium Red inhibits the reaction [Sodium affects the reaction [TRPV1 protein results in increased abundance of Calcium]] (PMID 18230619)
- Sodium affects the reaction [TRPV1 protein results in increased abundance of Calcium] (PMID 18230619)
- TRPV1 protein affects the susceptibility to Sodium (PMID 18230619)
